Type: protein
Organism: Homo sapiens

Targets:
1. [this protein] up-regulates the quantity of VAPA by relocalization. PMID 29941597
2. [this protein] up-regulates the quantity of VAPB by relocalization. PMID 29941597

Regulator: KCNB2
Identifier: Q92953
Protein name: Potassium voltage-gated channel subfamily B member 2